EC 4.2.3.45: phyllocladan-16alpha-ol synthase (BRENDA)
Reaction: (+)-copalyl diphosphate + H2O = phyllocladan-16alpha-ol + diphosphate
Class: Lyases > Carbon-oxygen lyases > Acting on phosphates
Synonyms: DC1

Protein in Diaporthe amygdali: PaDC1 (B2DBF0) [Toyomasu 2008]
Substrates and products in Diaporthe amygdali: (+)-copalyl diphosphate + H2O -> phyllocladan-16alpha-ol + phosphate (product: plus trace amounts of labdane-related hydrocarbons) [Toyomasu 2008]; geranylgeranyl diphosphate + H2O -> phyllocladan-16alpha-ol + phosphate (reaction proceeds via (+)-copalyl diphosphate; product: plus trace amounts of labdane-related hydrocarbons) [Toyomasu 2008]
Subunits in Diaporthe amygdali: x * 113000, SDS-PAGE [Toyomasu 2008]
Molecular weight in Diaporthe amygdali: 113000 Da (x * 113000, SDS-PAGE) [Toyomasu 2008]
Names used in Diaporthe amygdali: DC1 [Toyomasu 2008]

References:
[Toyomasu 2008] Toyomasu, T.; Niida, R.; Kenmoku, H.; Kanno, Y.; Miura, S.; Nakano, C.; Shiono, Y.; Mitsuhashi, W.; Toshima, H.; Oikawa, H.; Hoshino, T.; Dairi, T.; Kato, N.; Sassa, T. Identification of diterpene biosynthetic gene clusters and functional analysis of labdane-related diterpene cyclases in Phomopsis amygdali (2008), Biosci. Biotechnol. Biochem., 72, 1038-1047.